Relations of Homo sapiens ADK in KEGG, through Pathway Commons
Pathway Commons derived these pairs by rule from the database's reactions. Any PMIDs belong to those reactions, and may not test the pair.

ADK catalyses a step that follows the step catalysed by AACS; AARS2; AK3; CARNS1; CARS2; DARS1; FARSA; GARS1; HARS2; IARS1; IARS2; KARS1; LARS2; MARS1; NARS1; NUDT12; PARS2; RARS1; RARS2; SARS1; SARS2; TARS2; VARS1; WARS2; YARS2.
ADK catalyses a step that precedes the step catalysed by CARNS1.